Drug: Glyprothiazol (INN)
KEGG drug D02424
Also called: IPTD

[Properties]
* Formula: C11H14N4O2S2
* Exact mass: 298.0558
* Mol weight: 298.39

[Efficacy]
* Antidiabetic

[Cross-references]
* CAS: 80-34-2
* PubChem: 7849482
* LigandBox: D02424
* J-GLOBAL: J4.883F
